propionyl-CoA carboxylase
Rhea reaction RHEA:23720

Enzyme classification: EC 6.4.1.3, propionyl-CoA carboxylase
Equation: propanoyl-CoA + hydrogencarbonate + ATP = (S)-methylmalonyl-CoA + ADP + phosphate + H(+)
Left side:
- propanoyl-CoA [propionyl-CoA(4−)]: CHEBI:57392; formula C24H36N7O17P3S, charge -4; SMILES CCC(=O)SCCNC(=O)CCNC(=O)[C@H](O)C(C)(C)COP(=O)([O-])OP(=O)([O-])OC[C@H]1O[C@@H](n2cnc3c(N)ncnc32)[C@H](O)[C@@H]1OP(=O)([O-])[O-]
- hydrogencarbonate: CHEBI:17544; formula CHO3, charge -1; SMILES O=C([O-])O
- ATP [ATP(4−)]: CHEBI:30616; formula C10H12N5O13P3, charge -4; SMILES Nc1ncnc2c1ncn2[C@@H]1O[C@H](COP(=O)([O-])OP(=O)([O-])OP(=O)([O-])[O-])[C@@H](O)[C@H]1O
Right side:
- (S)-methylmalonyl-CoA [(S)-methylmalonyl-CoA(5−)]: CHEBI:57327; formula C25H35N7O19P3S, charge -5; SMILES C[C@@H](C(=O)[O-])C(=O)SCCNC(=O)CCNC(=O)[C@H](O)C(C)(C)COP(=O)([O-])OP(=O)([O-])OC[C@H]1O[C@@H](n2cnc3c(N)ncnc32)[C@H](O)[C@@H]1OP(=O)([O-])[O-]
- ADP [ADP(3−)]: CHEBI:456216; formula C10H12N5O10P2, charge -3; SMILES Nc1ncnc2c1ncn2[C@@H]1O[C@H](COP(=O)([O-])OP(=O)([O-])[O-])[C@@H](O)[C@H]1O
- phosphate [hydrogenphosphate]: CHEBI:43474; formula HO4P, charge -2; SMILES O=P([O-])([O-])O
- H(+) [hydron]: CHEBI:15378; formula H, charge 1; SMILES [H+]
Reaction SMILES (left to right): CCC(=O)SCCNC(=O)CCNC(=O)[C@H](O)C(C)(C)COP(=O)([O-])OP(=O)([O-])OC[C@H]1O[C@@H](N2C=NC3=C2N=CN=C3N)[C@H](O)[C@@H]1OP(=O)([O-])[O-].O=C([O-])O.NC1=NC=NC2=C1N=CN2[C@@H]1O[C@H](COP(=O)([O-])OP(=O)([O-])OP(=O)([O-])[O-])[C@@H](O)[C@H]1O>>C[C@@H](C(=O)[O-])C(=O)SCCNC(=O)CCNC(=O)[C@H](O)C(C)(C)COP(=O)([O-])OP(=O)([O-])OC[C@H]1O[C@@H](N2C=NC3=C2N=CN=C3N)[C@H](O)[C@@H]1OP(=O)([O-])[O-].NC1=NC=NC2=C1N=CN2[C@@H]1O[C@H](COP(=O)([O-])OP(=O)([O-])[O-])[C@@H](O)[C@H]1O.O=P([O-])([O-])O.[H+]
Status: approved, chemically balanced.
Gene Ontology function: GO:0004658 propionyl-CoA carboxylase activity
Cross-references: M-CSA M0201; EcoCyc PROPIONYL-COA-CARBOXY-RXN; Reactome R-HSA-71031.5; MetaCyc PROPIONYL-COA-CARBOXY-RXN; KEGG R01859

Enzymes curated in Swiss-Prot (21 proteins, 15 organisms):
- Cereibacter sphaeroides (strain ATCC 17023 / DSM 158 / JCM 6121 / CCUG 31486 / LMG 2827 / NBRC 12203 / NCIMB 8253 / ATH 2.4.1.) (Rhodobacter sphaeroides): pccB, Propionyl-CoA carboxylase beta chain (Q3J4E3; experimental; PMID:26170412)
- Haloferax mediterranei (strain ATCC 33500 / DSM 1411 / JCM 8866 / NBRC 14739 / NCIMB 2177 / R-4) (Halobacterium mediterranei): pccB, Propionyl-CoA carboxylase, carboxyltransferase subunit (I3R7F1; experimental; PMID:25398867); pccX, Propionyl-CoA carboxylase, protein PccX subunit (I3R7F2; experimental; PMID:25398867); pccA, Propionyl-CoA carboxylase, biotin carboxylase and biotin-carboxyl carrier subunit (I3R7G3; physiological direction left-to-right; experimental; PMID:25398867)
- Homo sapiens (Human): PCCA, Propionyl-CoA carboxylase alpha chain, mitochondrial (P05165; physiological direction left-to-right; experimental; PMID:6765947, PMID:8434582); PCCB, Propionyl-CoA carboxylase beta chain, mitochondrial (P05166; physiological direction left-to-right; experimental; PMID:15890657, PMID:6765947)
- Myxococcus xanthus: Propionyl-CoA carboxylase alpha chain (P81185; physiological direction left-to-right; experimental; PMID:9683657)
- Roseobacter denitrificans (strain ATCC 33942 / OCh 114) (Erythrobacter sp. (strain OCh 114)) (Roseobacter denitrificans): pccB, Propionyl-CoA carboxylase beta chain (Q168G2; physiological direction left-to-right; experimental; PMID:20725044)
- Ruegeria pomeroyi (strain ATCC 700808 / DSM 15171 / DSS-3) (Silicibacter pomeroyi): pccA, Propionyl-CoA carboxylase alpha chain (Q5LUF3; physiological direction left-to-right; experimental; PMID:20725044)
- Sus scrofa (Pig): PCCA, Propionyl-CoA carboxylase alpha chain, mitochondrial (P0DTA4; physiological direction left-to-right; experimental; PMID:13752080); PCCB, Propionyl-CoA carboxylase beta chain, mitochondrial (P79384; physiological direction left-to-right; experimental; PMID:13752080)
- Bacillus subtilis (strain 168): yqjD, Putative propionyl-CoA carboxylase beta chain (P54541)
- Bos taurus (Bovine): PCCB, Propionyl-CoA carboxylase beta chain, mitochondrial (Q2TBR0; physiological direction left-to-right; by similarity)
- Caenorhabditis briggsae: pcca-1, Propionyl-CoA carboxylase alpha chain, mitochondrial (Q612F5; physiological direction left-to-right; by similarity)
- Caenorhabditis elegans: pcca-1, Propionyl-CoA carboxylase alpha chain, mitochondrial (Q19842; physiological direction left-to-right; by similarity)
- Mus musculus (Mouse): Pcca, Propionyl-CoA carboxylase alpha chain, mitochondrial (Q91ZA3; physiological direction left-to-right; by similarity); Pccb, Propionyl-CoA carboxylase beta chain, mitochondrial (Q99MN9; physiological direction left-to-right; by similarity)
- Rattus norvegicus (Rat): Pccb, Propionyl-CoA carboxylase beta chain, mitochondrial (P07633; physiological direction left-to-right; by similarity); Pcca, Propionyl-CoA carboxylase alpha chain, mitochondrial (P14882; physiological direction left-to-right; by similarity)
- Rhodococcus erythropolis (Arthrobacter picolinophilus): pccB, Propionyl-CoA carboxylase beta chain (Q06101)
- Saccharopolyspora erythraea (strain ATCC 11635 / DSM 40517 / JCM 4748 / NBRC 13426 / NCIMB 8594 / NRRL 2338): pccB, Propionyl-CoA carboxylase beta chain (P53003)

Literature: PMID:16492739
